# protein phosphatase 1H
KEGG ortholog K17503
Symbol: PPM1H, ARHCL1
EC: 3.1.3.16

[Functional classification]
* KEGG Orthology (KO) > Brite Hierarchies > Protein families: metabolism > Protein phosphatases and associated proteins
* Enzymes > 3. Hydrolases > 3.1  Acting on ester bonds > 3.1.3  Phosphoric-monoester hydrolases > 3.1.3.16  protein-serine/threonine phosphatase
* Protein phosphatases and associated proteins > Protein serine/threonine phosphatases > Mg2+- or Mn2+- dependent protein phosphatases (PPMs) > PPM1 phosphatases (PP2C)

[Genes in model organisms]
* Homo sapiens (human): PPM1H
* Mus musculus (house mouse): Ppm1h
* Drosophila melanogaster (fruit fly): CG17598
* Caenorhabditis elegans (nematode): ppm-1.H
* Rattus norvegicus (rat): Ppm1h
* Danio rerio (zebrafish): ppm1j, ppm1h

[Cross-references]
* GO: 0004722

[References]
* Lee-Hoeflich ST et al. PPM1H is a p27 phosphatase implicated in trastuzumab resistance. Cancer Discov 1:326-37 (2011) PMID:22586611
